# Il1rl2
Organism: Mus musculus
Protein name: Interleukin-1 receptor-like 2

Ligands in cell-cell communication lists:
1. Il18 (Interleukin-18): listed by Baccin 2020, Cain 2020, LIANA mouse consensus, NicheNet v1, OmniPath ligrecextra, Skelly 2018, Yuzwa 2016; predicted; Interleukin; secreted ligand; curators' verdict: not expressed; PMID 9325300
2. Il1rn (Interleukin-1 receptor antagonist protein): listed by Cain 2020, CellTalkDB, LIANA mouse consensus, OmniPath ligrecextra, Skelly 2018; PMID 22047735
3. Il1f10 (Interleukin-1 family member 10): listed by ConnectomeDB2025, OmniPath ligrecextra; inferred from the human pair; PMID 22315422, 26892022, 31387327
4. Il1f6: listed by CellTalkDB, NicheNet v1; predicted; PMID 21860022
5. Il1f8: listed by CellTalkDB, NicheNet v1; predicted; PMID 21860022
6. Il1f9: listed by CellTalkDB, NicheNet v1; predicted; PMID 14734551
7. Il36a (Interleukin-36 alpha): listed by ConnectomeDB2025, OmniPath ligrecextra; stimulation; PMID 14734551, 30452921, 11466363
8. Il36b (Interleukin-36 beta): listed by ConnectomeDB2025, OmniPath ligrecextra; stimulation; PMID 14734551, 21965679
9. Il36rn (Interleukin-36 receptor antagonist protein): listed by ConnectomeDB2025, OmniPath ligrecextra; inferred from the human pair; inhibition; PMID 22315422, 24332029, 20959797, 20081871
10. Il36g (Interleukin-36 gamma): listed by ConnectomeDB2025; PMID 11466363, 14734551, 29180446
11. Q3U0P4: listed by OmniPath ligrecextra; stimulation; PMID 11466363, 25673295